PITRM1 (Homo sapiens): relations recorded in Comparative Toxicogenomics Database
Gene-to-gene relations here were derived automatically, often by joining two papers through a shared chemical. They need not mean that one gene acts on the other.

PITRM1 has its expression controlled by INS [PMID 28628672].
PITRM1 is affected by 3-isobutyl-1-methyl-7H-xanthine [PMID 28628672]; 4,4'-sulfonyldiphenol [PMID 34186270]; Arsenic [PMID 32525701]; Bisphenol B [PMID 34186270]; all-trans-retinoic acid [PMID 33167477]; bazedoxifene [PMID 19914376]; benzo[a]pyrene [PMID 27901495]; bisphenol A [PMID 31601247, 34186270]; bisphenol F [PMID 28628672, 34186270]; copper(II) sulfate [PMID 19549813]; cyclosporin A [PMID 25562108, 27989131]; dexamethasone [PMID 28628672]; dicrotophos [PMID 28302478]; doxorubicin [PMID 29803840]; fulvestrant [PMID 31601247]; indometacin [PMID 28628672]; ivermectin [PMID 32959892]; paracetamol [PMID 22230336, 25704631, 33387578]; perfluorooctanoic acid [PMID 26879310]; valproic acid [PMID 17963808, 25979313, 29154799].